Pick1 receptor internalization (rat)
Organism: Rattus norvegicus
Type: Gene Ontology causal activity model
Gene products: Gria2, Grip1, Pick1, Prkca

Steps, upstream to downstream:
1. protein serine kinase activity, enabled by Prkca [mutant phenotype: PMID 19908285]
   input: Gria2 [PMID 19908285]
   small-molecule activator (+): phorbol ester
   directly negatively regulates (-) step 2 (Grip1 ionotropic glutamate receptor binding) [mutant phenotype: PMID 11007883]
   directly positively regulates (+) step 3 (Pick1 ionotropic glutamate receptor binding) [mutant phenotype: PMID 19908285]
2. ionotropic glutamate receptor binding, enabled by Grip1 [physical interaction: PMID 23460828]
   input: Gria2 [PMID 23460828]
   part of: AMPA glutamate receptor clustering [PMID 11007883]
3. ionotropic glutamate receptor binding, enabled by Pick1 [physical interaction: PMID 10027300]
   occurs in: plasma membrane [PMID 11007883]
   part of: regulation of postsynaptic neurotransmitter receptor internalization (input Gria2) [PMID 11007883]